Participants:
- 3-methylhexadecanoyl-CoA [3-methylpalmitoyl-CoA(4−)]: CHEBI:83969; formula C38H64N7O17P3S, charge -4; SMILES CCCCCCCCCCCCCC(C)CC(=O)SCCNC(=O)CCNC(=O)[C@H](O)C(C)(C)COP(=O)([O-])OP(=O)([O-])OC[C@H]1O[C@@H](n2cnc3c(N)ncnc32)[C@H](O)[C@@H]1OP(=O)([O-])[O-]
- 2-oxoglutarate [2-oxoglutarate(2−)]: CHEBI:16810; formula C5H4O5, charge -2; SMILES O=C([O-])CCC(=O)C(=O)[O-]
- O2 [dioxygen]: CHEBI:15379; formula O2, charge 0; SMILES O=O
- 2-hydroxy-3-methylhexadecanoyl-CoA [2-hydroxy-3-methylhexadecanoyl-CoA(4−)]: CHEBI:58784; formula C38H64N7O18P3S, charge -4; SMILES CCCCCCCCCCCCCC(C)C(O)C(=O)SCCNC(=O)CCNC(=O)[C@H](O)C(C)(C)COP(=O)([O-])OP(=O)([O-])OC[C@H]1O[C@@H](n2cnc3c(N)ncnc32)[C@H](O)[C@@H]1OP(=O)([O-])[O-]
- succinate [succinate(2−)]: CHEBI:30031; formula C4H4O4, charge -2; SMILES O=C([O-])CCC(=O)[O-]
- CO2 [carbon dioxide]: CHEBI:16526; formula CO2, charge 0; SMILES O=C=O
Reaction SMILES (left to right): CCCCCCCCCCCCCC(C)CC(=O)SCCNC(=O)CCNC(=O)[C@H](O)C(C)(C)COP(=O)([O-])OP(=O)([O-])OC[C@H]1O[C@@H](N2C=NC3=C2N=CN=C3N)[C@H](O)[C@@H]1OP(=O)([O-])[O-].O=C([O-])CCC(=O)C(=O)[O-].O=O>>CCCCCCCCCCCCCC(C)C(O)C(=O)SCCNC(=O)CCNC(=O)[C@H](O)C(C)(C)COP(=O)([O-])OP(=O)([O-])OC[C@H]1O[C@@H](N2C=NC3=C2N=CN=C3N)[C@H](O)[C@@H]1OP(=O)([O-])[O-].O=C([O-])CCC(=O)[O-].O=C=O
Status: approved, chemically balanced.

Enzymes curated in Swiss-Prot (4 proteins, 4 organisms):
- Homo sapiens (Human): PHYH, Phytanoyl-CoA dioxygenase, peroxisomal (O14832; physiological direction left-to-right; experimental; PMID:10744784, PMID:12923223)
- Rattus norvegicus (Rat): Phyh, Phytanoyl-CoA dioxygenase, peroxisomal (P57093; physiological direction left-to-right; experimental; PMID:10744784)
- Bos taurus (Bovine): PHYH, Phytanoyl-CoA dioxygenase, peroxisomal (O18778; physiological direction left-to-right; by similarity)
- Mus musculus (Mouse): Phyh, Phytanoyl-CoA dioxygenase, peroxisomal (O35386; physiological direction left-to-right; by similarity)

Literature: PMID:12923223, PMID:10744784

These participants make up RHEA:44000: 3-methylhexadecanoyl-CoA + 2-oxoglutarate + O2 = 2-hydroxy-3-methylhexadecanoyl-CoA + succinate + CO2
Specific form of: a 3-methyl fatty acyl-CoA + 2-oxoglutarate + O2 = a 2-hydroxy-3-methyl fatty acyl-CoA + succinate + CO2 (RHEA:43996)
